Reaction: GTP + L-Fucose 1-phosphate <-> Diphosphate + GDP-L-fucose (SABIO-RK)
Pathways: Amino sugar and nucleotide sugar metabolism; Biosynthesis of nucleotide sugars; Fructose and mannose metabolism; Metabolic pathways
KEGG Reaction: R01951
MetaNetX Reaction: MNXR151970

Sus scrofa: fucose-1-phosphate guanylyltransferase (EC 2.7.7.30), FPGT (B9TRW8). Source: The metabolism of L-fucose. IV. The biosynthesis of guanosine diphosphate L-fucose in porcine liver (PMID 5646162).
  - GDP-L-fucose + Diphosphate => GTP + L-Fucose 1-phosphate; tissue liver; rate law Michaelis-Menten; pH 8, 37 °C; concentration(GDP-L-fucose) 0 to 0.00035 M, Vmax 6.033e-08 mol s^-1 g^-1, Km(GDP-L-fucose) 0.00012 M, concentration(Diphosphate) 0.00455 M